Organism: Comamonadaceae
Source: RegPrecise 3
Regulator type: Transcription factor
Genomes: Polaromonas sp. JS666 (3 genes); Delftia acidovorans SPH-1 (3 genes)
Most common sites: TAATGATAACGTTGTCATTT, AAATGACAACGTTATCATTA, AAATGATAACGTTATCATTT, GAATGACATCGTTGTCATTT, AAATGATATCGTTGTCATTT, AAATGACAACGATATCATTT

Regulated gene orthologs, most conserved first:
- talR (Predicted L-talarate-specific transcriptional regulator, LacI family): 2 of 2 genomes (Bpro_0436, Daci_4288)
- talD (L-talarate dehydratase (EC 4.2.1.-)): 2 of 2 genomes (Bpro_0435, Daci_4290)
- tctC (Tripartite tricarboxylate transporter family receptor, putative transporter for L-talarate): 2 of 2 genomes (Bpro_0434, Daci_4289)

Regulog: TalR - Comamonadaceae
Biological process: L-talarate utilization
Effector: L-talarate
Regulator family: LacI
